Pathway: L-histidine biosynthesis
Organism: Marinobacter nauticus (strain ATCC 700491 / DSM 11845 / VT8) (Marinobacter aquaeolei)

Class: Amino-acid biosynthesis

Sub-pathway: L-histidine from 5-phospho-alpha-D-ribose 1-diphosphate
Step 1 of 9: ATP phosphoribosyltransferase, gene hisG (Maqu_2702), UniProt A1U458, EC 2.4.2.17
  1-(5-phospho-beta-D-ribosyl)-ATP + diphosphate = 5-phospho-alpha-D-ribose 1-diphosphate + ATP [RHEA:18473]
  Location: Cytoplasm
  Function: Catalyzes the condensation of ATP and 5-phosphoribose 1-diphosphate to form N'-(5'-phosphoribosyl)-ATP (PR-ATP). Has a crucial role in the pathway because the rate of histidine biosynthesis seems to be controlled primarily by regulation of HisG enzymatic activity.
  Evidence for the pathway: by sequence model
Step 1 of 9: ATP phosphoribosyltransferase regulatory subunit, gene hisZ (Maqu_2765), UniProt A1U4C1
  Location: Cytoplasm
  Function: Required for the first step of histidine biosynthesis. May allow the feedback regulation of ATP phosphoribosyltransferase activity by histidine.
  Evidence for the pathway: by sequence model
Step 2 of 9: Phosphoribosyl-ATP pyrophosphatase, gene hisE (Maqu_3419), UniProt A1U671, EC 3.6.1.31
  1-(5-phospho-beta-D-ribosyl)-ATP + H2O = 1-(5-phospho-beta-D-ribosyl)-5'-AMP + diphosphate + H(+) [RHEA:22828]
  Location: Cytoplasm
  Evidence for the pathway: by sequence model
Step 3 of 9: Phosphoribosyl-AMP cyclohydrolase, gene hisI (Maqu_3418), UniProt A1U670, EC 3.5.4.19
  1-(5-phospho-beta-D-ribosyl)-5'-AMP + H2O = 1-(5-phospho-beta-D-ribosyl)-5-[(5-phospho-beta-D-ribosylamino)methylideneamino]imidazole-4-carboxamide [RHEA:20049]
  Cofactors: Mg(2+), Zn(2+)
  Location: Cytoplasm
  Function: Catalyzes the hydrolysis of the adenine ring of phosphoribosyl-AMP.
  Evidence for the pathway: by sequence model
Step 4 of 9: 1-(5-phosphoribosyl)-5-[(5-phosphoribosylamino)methylideneamino] imidazole-4-carboxamide isomerase, gene hisA (Maqu_3171), UniProt A1U5H6, EC 5.3.1.16
  1-(5-phospho-beta-D-ribosyl)-5-[(5-phospho-beta-D-ribosylamino)methylideneamino]imidazole-4-carboxamide = 5-[(5-phospho-1-deoxy-D-ribulos-1-ylimino)methylamino]-1-(5-phospho-beta-D-ribosyl)imidazole-4-carboxamide [RHEA:15469]
  Location: Cytoplasm
  Evidence for the pathway: by sequence model
Step 5 of 9: Imidazole glycerol phosphate synthase subunit HisF, gene hisF (Maqu_3170), UniProt A1U5H5, EC 4.3.2.10
  5-[(5-phospho-1-deoxy-D-ribulos-1-ylimino)methylamino]-1-(5-phospho-beta-D-ribosyl)imidazole-4-carboxamide + L-glutamine = D-erythro-1-(imidazol-4-yl)glycerol 3-phosphate + 5-amino-1-(5-phospho-beta-D-ribosyl)imidazole-4-carboxamide + L-glutamate + H(+) [RHEA:24793]
  Location: Cytoplasm
  Evidence for the pathway: by sequence model
Step 6 of 9: Imidazoleglycerol-phosphate dehydratase, gene hisB (Maqu_3173), UniProt A1U5H8, EC 4.2.1.19
  D-erythro-1-(imidazol-4-yl)glycerol 3-phosphate = 3-(imidazol-4-yl)-2-oxopropyl phosphate + H2O [RHEA:11040]
  Location: Cytoplasm
  Evidence for the pathway: by sequence model
